One subsystem of Curated model of A. baumannii ATCC 19606 (BioModels MODEL2406250008), a genome-scale metabolic model of Acinetobacter baumannii ATCC 19606 = CIP 70.34 = JCM 6841: 1 reaction and 2 genes.

reaction | equation | compartment | EC | gene rule | PMID
L-Leucine ABC transporter | External L-Leucine [extracellular] + ATP [cytoplasm] => L-Leucine [cytoplasm] + ADP [cytoplasm] + Orthophosphate [cytoplasm] | several | - | PROKKA_03277 and PROKKA_03274 | -

Subsystem: LEU transport